MNXR162883: Triacylglycerol acylhydrolase (16:0/16:0/18:2(9Z,12Z))

Reaction: Triacylglycerol (16:0/16:0/18:2(9Z,12Z)) (MNXM1094174) + H2O (WATER) = (9Z,12Z)-octadecadienoate (MNXM1108069) + 1,2-dihexadecanoyl-sn-glycerol (MNXM3132)
Not balanced or not checked.
Compounds:
- Triacylglycerol (16:0/16:0/18:2(9Z,12Z)) (MNXM1094174; biggM:tag160160182n6)
- H2O (WATER; mnx:WATER), H2O, charge 0, SMILES [H]O[H]
- (9Z,12Z)-octadecadienoate (MNXM1108069; chebi:30245), C18H31O2, charge -1, SMILES CCCCC/C=C\C/C=C\CCCCCCCC(=O)[O-]
- 1,2-dihexadecanoyl-sn-glycerol (MNXM3132; chebi:82929), C35H68O5, charge 0, SMILES CCCCCCCCCCCCCCCC(=O)OC[C@H](CO)OC(=O)CCCCCCCCCCCCCCC

The same reaction in each source database:
- BiGG TAGAH_PALM_PALM_LNA_c (Triacylglycerol acylhydrolase (16:0/16:0/18:2(9Z,12Z))): 1,2-Diacyl-sn-glycerol (dihexadecanoyl, n-C16:0) + H+ + Linoleic acid (all cis C18:2) n-6 = H2O H2O + Triacylglycerol (16:0/16:0/18:2(9Z,12Z))
